MNXR198558: GTP 7,8-8,9-dihydrolase

Reaction: GTP + H2O = 7,8-Dihydroneopterin 3'-triphosphate + formate
Mass and charge balanced.
Compounds:
- GTP (MNXM1103553; chebi:37565), C10H12N5O14P3, charge -4, SMILES NC1=NC2=C(N=CN2[C@@H]2O[C@H](COP(=O)([O-])OP(=O)([O-])OP(=O)([O-])[O-])[C@@H](O)[C@H]2O)C(=O)N1
- H2O (WATER; mnx:WATER), H2O, charge 0, SMILES [H]O[H]
- 7,8-Dihydroneopterin 3'-triphosphate (MNXM1369356; seedM:cpd02978), C9H13N5O13P3, charge -3, SMILES NC1=NC(=O)C2=C(NCC(C(=O)[C@H](O)COP(=O)([O-])OP(=O)([O-])OP(=O)([O-])O)N2)N1
- formate (MNXM39; chebi:15740), CHO2, charge -1, SMILES [H]C(=O)[O-]
EC numbers: 3.5.4.16 (GTP cyclohydrolase I)

The same reaction in each source database:
- ModelSEED rxn00299 (GTP 7,8-8,9-dihydrolase; GTP 8-formylhydrolase; GTP cyclohydrolase; GTP cyclohydrolase I; GTPcyclohydrolaseI; R00424; dihydroneopterin triphosphate synthase; guanosine triphosphate 8-deformylase; guanosine triphosphate cyclohydrolase): H2O + GTP = Formate + 2 H+ + 7,8-Dihydroneopterin 3'-triphosphate
